Pathway: selenocysteinyl-tRNA(Sec) biosynthesis
Organism: Chlamydia trachomatis serovar L2b (strain UCH-1/proctitis)

Class: Aminoacyl-tRNA biosynthesis

Sub-pathway: L-seryl-tRNA(Sec) from L-serine and tRNA(Sec)
Step 1 of 1: Serine--tRNA ligase, gene serS (CTLon_0098), UniProt B0BAI4, EC 6.1.1.11
  tRNA(Ser) + L-serine + ATP = L-seryl-tRNA(Ser) + AMP + diphosphate + H(+) [RHEA:12292]
  tRNA(Sec) + L-serine + ATP = L-seryl-tRNA(Sec) + AMP + diphosphate + H(+) [RHEA:42580]
  Location: Cytoplasm
  Evidence for the pathway: by sequence model
